# (-)-camphene synthase
KEGG ortholog K22208
Symbol: AG6
EC: 4.2.3.117

Reactions catalysed:
  Geranyl diphosphate <=> (-)-Camphene + Diphosphate (R09972)

Pathways:
  Monoterpenoid biosynthesis (map00902)
  Metabolic pathways (map01100)

Functional classification:
  Enzymes > 4. Lyases > 4.2  Carbon-oxygen lyases > 4.2.3  Acting on phosphates > 4.2.3.117  (-)-camphene synthase

Cross-references:
  GO: 0102703

References:
  Bohlmann J et al. cDNA cloning, characterization, and functional expression of four new monoterpene synthase members of the Tpsd gene family from grand fir (Abies grandis). Arch Biochem Biophys 368:232-43 (1999) PMID:10441373
